Rex2013 - Genome scale metabolic model of D.shibae (iDsh827) (BioModels MODEL1308180000): Reactions with no subsystem (part 8 of 8)
Organism: Dinoroseobacter shibae
1422 reactions.

reaction | equation | compartment | EC | gene rule | PMID
R1118: inosine_diffusion | inosine_ex → inosine | cytosol | - | - | -
R1122: isoleucine_metabolism-4.2.1.9-DIHYDROXYMETVALDEHYDRAT-RXN | 2,3-dihydroxy-3-methylvalerate → 2-keto-3-methyl-valerate + H2O | cytosol | - | - | -
R1131: isoprenid_biosynthesis-5.3.3.2-IPPISOM-RXN | isopentenyl_diphosphate ⇌ dimethylallyl_diphosphate | cytosol | - | - | -
R1124: isoprenid_biosynthesis-2.5.1.1-GPPSYN-RXN | dimethylallyl_diphosphate + isopentenyl_diphosphate ⇌ geranyl_diphosphate + diphosphate | cytosol | - | - | -
R1125: isoprenid_biosynthesis-2.5.1.10-FPPSYN-RXN | isopentenyl_diphosphate + geranyl_diphosphate ⇌ (2E,6E)-farnesyl_diphosphate + diphosphate | cytosol | - | - | -
R478: -no_pathway-2.5.1.--RXN-9138 | 8 isopentenyl_diphosphate + (2E,6E)-farnesyl_diphosphate → all-trans-undecaprenyl_diphosphate + 8 diphosphate | cytosol | - | - | -
R479: -no_pathway-2.5.1.--RXN-9139 | 9 isopentenyl_diphosphate + (2E,6E)-farnesyl_diphosphate → all-trans-dodecaprenyl_diphosphate + 9 diphosphate | cytosol | - | - | -
R480: -no_pathway-2.5.1.--RXN-9364 | 10 isopentenyl_diphosphate + (2E,6E)-farnesyl_diphosphate → all-trans-tridecaprenyl_diphosphate + 10 diphosphate | cytosol | - | - | -
R481: -no_pathway-2.5.1.--RXN0-5180 | isopentenyl_diphosphate + (2E,6E)-farnesyl_diphosphate ⇌ geranylgeranyl_diphosphate + diphosphate | cytosol | - | - | -
R486: -no_pathway-2.5.1.31-RXN-8999 | 8 isopentenyl_diphosphate + (2E,6E)-farnesyl_diphosphate → 8 diphosphate + di-trans,octa-cis-undecaprenyl_diphosphate | cytosol | - | - | -
R497: -no_pathway-2.5.1.91-RXN-9106 | 7 isopentenyl_diphosphate + (2E,6E)-farnesyl_diphosphate → all-trans-decaprenyl_diphosphate + 7 diphosphate | cytosol | - | - | -
R1126: isoprenid_biosynthesis-2.5.1.29-FARNESYLTRANSTRANSFERASE-RXN | isopentenyl_diphosphate + (2E,6E)-farnesyl_diphosphate → all-trans-geranyl-geranyl_diphosphate + diphosphate | cytosol | - | - | -
R1179: methylerythritol phosphate pathway-1.17.1.2-RXN0-884 NAD | dimethylallyl_diphosphate + H2O + NAD+ ⇌ 1-hydroxy-2-methyl-2-(E)-butenyl_4-diphosphate + H+ + NADH | cytosol | - | - | -
R1177: methylerythritol phosphate pathway-1.17.1.2-ISPH2-RXN NAD | isopentenyl_diphosphate + H2O + NAD+ ⇌ 1-hydroxy-2-methyl-2-(E)-butenyl_4-diphosphate + H+ + NADH | cytosol | - | - | -
R1178: methylerythritol phosphate pathway-1.17.1.2-ISPH2-RXN NADP | isopentenyl_diphosphate + H2O + NADP+ ⇌ 1-hydroxy-2-methyl-2-(E)-butenyl_4-diphosphate + H+ + NADPH | cytosol | - | - | -
R1180: methylerythritol phosphate pathway-1.17.1.2-RXN0-884 NADP | dimethylallyl_diphosphate + H2O + NADP+ ⇌ 1-hydroxy-2-methyl-2-(E)-butenyl_4-diphosphate + H+ + NADPH | cytosol | - | - | -
R1132: lactose degradation II-3.2.1.23-KETOLACTOSE-RXN | 3'-ketolactose + H2O → 3-keto-beta-D-galactose + beta-D-glucose | cytosol | - | - | -
R1133: leucine_metabolism-1.1.1.1-RXN-7693 | 3-methylbutanol + NAD+ ⇌ 3-methylbutanal + NADH + H+ | cytosol | - | - | -
R1134: leucine_metabolism-1.1.1.85-3-ISOPROPYLMALDEHYDROG-RXN | (2R,3S)-3-isopropylmalate + NAD+ ⇌ (2S)-2-isopropyl-3-oxosuccinate + NADH + H+ | cytosol | - | - | -
R1142: leucine_metabolism-RXN-7800-spontaneous | (2S)-2-isopropyl-3-oxosuccinate + H+ → 4-methyl-2-oxopentanoate + CO2 | cytosol | - | - | -
R1137: leucine_metabolism-4.1.3.4-HYDROXYMETHYLGLUTARYL-COA-LYASE-RXN | (S)-3-hydroxy-3-methylglutaryl-CoA → acetoacetate + acetyl-CoA | cytosol | - | - | -
R1143: linamarin_degradation-3.2.1.21-RXN-5341 | linamarin + H2O → acetone_cyanohydrin + beta-D-glucose | cytosol | - | - | -
R1150: lipoate biosynthesis and incorporation I-2.3.1.181-RXN0-947 | |Non-lipoylated-domains| + |Octanoyl-ACPs| → ACP + |Octanoylated-domains| | cytosol | - | - | -
R1159: lysine_metabolism-RXN-4821-spontaneous | (S)-2,3,4,5-tetrahydrodipicolinate + H+ + H2O → L-alpha-amino-epsilon-keto-pimelate | cytosol | - | - | -
R1160: m-cresol_degradation-1.14.13.--3-5-XYLENOL-METHYLHYDROXYLASE-RXN | 3-methylphenol + NADH + oxygen → 3-hydroxybenzyl_alcohol + NAD+ + OH- | cytosol | - | - | -
R1161: mannosylglycerate_biosynthesis-3.1.3.70-3.1.3.70-RXN | mannosyl-3-phosphoglycerate + H2O → 2-O-alpha-mannosyl-D-glycerate + phosphate | cytosol | - | - | -
R1165: metabolism of disaccharids-3.2.1.23-BETAGALACTOSID-RXN | lactose + H2O → beta-D-galactose + beta-D-glucose | cytosol | - | - | -
R1166: methanogenesis from CO2-1.12.98.1-COENZYME-F420-HYDROGENASE-RXN | H2 + factor gamma-F420-2 + H+ ⇌ reduced coenzyme gamma-F420-2 | cytosol | - | - | -
R1172: methionine_metabolism-2.7.1.100-5-METHYLTHIORIBOSE-KINASE-RXN | ATP + S-methyl-5-thio-D-ribose → ADP + S-methyl-5-thio-alpha-D-ribose_1-phosphate + H+ | cytosol | - | - | -
R1188: myo-inositol_biosynthesis-3.1.3.25-MYO-INOSITOL-1OR-4-MONOPHOSPHATASE-RXN | 1D-myo-inositol_(3)-monophosphate + H2O → myo-inositol + phosphate | cytosol | - | - | -
R1193: nitrate_diffusion | nitrate_ex → nitrate | cytosol | - | - | -
R1198: octane_oxidation-1.2.1.3-R222-RXN | octanal + NAD+ + H2O → octanoate + NADH + 2 H+ | cytosol | - | - | -
R1203: p-cumate degradation to 2-oxopent-4-enoate-4.1.1.--RXN-667 | 2-hydroxy-3-carboxy-6-oxo-7-methylocta-2,4-dienoate + H+ → CO2 + 2-hydroxy-6-oxo-7-methyl-octa-2,4-dienoate | cytosol | - | - | -
R1204: p-cymene degradation to p-cumate-1.14.13.--RXN-661 | p-cymene + NADH + oxygen + H+ ⇌ p-cumic_alcohol + NAD+ + H2O | cytosol | - | - | -
R1205: palmitoleate_biosynthesis-1.14.99.--RXN-8389 | oxygen + |Donor-H2| + |Palmitoyl-ACPs| → 2 H2O + |Acceptor| + |Palmitoleoyl-ACPs| | cytosol | - | - | -
R1209: parabanate_diffusion | parabanate_ex → parabanate | cytosol | - | - | -
R1221: peptidoglycan biosynthesis II-2.4.1.129-RXN-11291 | 2 N-acetylmuramoyl-L-alanyl-D-isoglutaminyl-L-lysyl-(glycyl)5-D-alanyl-D-alanine-diphosphoundecaprenyl-N-acetylglucosamine → a peptidoglycan dimer (S. aureus) + H+ + di-trans,octa-cis-undecaprenyl_diphosphate | cytosol | - | - | -
R1225: phenazine-1-carboxylate_biosynthesis-2.5.1.--RXN-9034 | 2 (1R,6S)-6-amino-5-oxocyclohex-2-ene-1-carboxylate → (1R,6R)-1,2,5,5a,6,7-hexahydrophenazine-1,6-dicarboxylate + 2 H+ + 2 H2O | cytosol | - | - | -
R1226: phenazine-1-carboxylate_biosynthesis-RXN-12021-spontaneous | (1R,6R)-1,2,5,5a,6,7-hexahydrophenazine-1,6-dicarboxylate + oxygen + H+ → CO2 + (1R)-1,2,10,10a-tetrahydrophenazine-1-carboxylate + hydrogen_peroxide | cytosol | - | - | -
R1228: phenol_degradation-1.14.13.1-RXN-10078 | 4-methylsalicylate + NADH + oxygen + 2 H+ → 4-methylcatechol + CO2 + NAD+ + H2O | cytosol | - | - | -
R1233: phenylalanine degradation I-4.2.1.96-RXN-7908 | 4alpha-hydroxy-tetrahydrobiopterin → dihydrobiopterin + H2O | cytosol | - | - | -
R1234: phenylalanine_metabolism-1.1.1.1-RXN-7700 | 2-phenylethanol + NAD+ ⇌ NADH + phenylacetaldehyde + H+ | cytosol | - | - | -
R1238: phenylmercury acetate degradation-1.16.1.1-MERCURY-II-REDUCTASE-RXN | Hg0 + NADP+ + H+ ⇌ Hg2+ + NADPH | cytosol | - | - | -
R1239: phosphatidyl-ethanolamine_biosynthesis-4.1.1.65-PHOSPHASERDECARB-RXN | phosphatidylserine (dioctadecanoyl, n-C18 0) + H+ → CO2 + phosphatidylethanolamine (dioctadecanoyl, n-C18 0) | cytosol | - | - | -
R1245: photorespiration-4.1.1.--RXN-961 | D-ribulose-1,5-bisphosphate + oxygen ⇌ 2-phosphoglycolate + 3-phospho-D-glycerate + 2 H+ | cytosol | - | - | -
R1014: degradation of pentoses-3.1.3.18-GPH-RXN | 2-phosphoglycolate + H2O → glycolate + phosphate | cytosol | - | - | -
R1091: glycolysis-5.4.2.1-3PGAREARR-RXN | 3-phospho-D-glycerate ⇌ 2-phospho-D-glycerate | cytosol | - | - | -
R1248: phylloquinone_biosynthesis-2.5.1.--RXN-7568 | 1,4-dihydroxy-2-naphthoate + phytyl_diphosphate + 3 H+ → CO2 + demethylphylloquinol + diphosphate | cytosol | - | - | -
R1249: phytate degradation I-3.1.3.26-RXN-7241 | 1D-myo-inositol_1,2,3,4,5,6-hexakisphosphate + H2O → D-myo-inositol (1,2,3,5,6) pentakisphosphate + phosphate | cytosol | - | - | -
R1256: ppGpp_biosynthesis-2.7.6.5-GDPPYPHOSKIN-RXN | ATP + GDP → AMP + ppGpp | cytosol | - | - | -
R1257: ppGpp_biosynthesis-2.7.6.5-GTPPYPHOSKIN-RXN | ATP + GTP → AMP + pppGpp | cytosol | - | - | -
R1258: ppGpp_biosynthesis-3.6.1.40-PPPGPPHYDRO-RXN | pppGpp + H2O → ppGpp + phosphate + H+ | cytosol | - | - | -
R1267: propionate_fermentation-4.2.1.79-2-METHYLCITRATE-DEHYDRATASE-RXN | (2S,3S)-2-methylcitrate ⇌ cis-2-methylaconitate + H2O | cytosol | - | - | -
R1286: purine_metabolism-2.7.4.3-ADENYL-KIN-RXN | AMP + ATP ⇌ 2 ADP | cytosol | - | - | -
R1287: purine_metabolism-2.7.4.6-DADPKIN-RXN | ATP + dADP → ADP + dATP | cytosol | - | - | -
R587: -no_pathway-3.6.1.--RXN0-384 | dATP + H2O → dAMP + diphosphate + H+ | cytosol | - | - | -
R1288: purine_metabolism-2.7.4.6-DGDPKIN-RXN | ATP + dGDP → ADP + dGTP | cytosol | - | - | -
R976: conversions-3.6.1.--RXN0-385 | dGTP + H2O → dGMP + diphosphate + H+ | cytosol | - | - | -
R1294: purine_metabolism-3.1.5.1-DGTPTRIPHYDRO-RXN | dGTP + H2O → deoxyguanosine + PPPi + H+ | cytosol | - | - | -
R1289: purine_metabolism-2.7.4.6-GDPKIN-RXN | ATP + GDP → ADP + GTP | cytosol | - | - | -
R1291: purine_metabolism-3.1.3.5-AMP-DEPHOSPHORYLATION-RXN | AMP + H2O → adenosine + phosphate | cytosol | - | - | -
R1295: purine_metabolism-3.2.2.4-AMP-NUCLEOSID-RXN | AMP + H2O → adenine + D-ribose-5-phosphate | cytosol | - | - | -
R1317: pyrimidine_metabolism-2.7.1.--CYTIDINEKIN-RXN | cytidine + GTP → CMP + GDP + H+ | cytosol | - | - | -
R1318: pyrimidine_metabolism-2.7.1.21-DURIDKI-RXN | ATP + deoxyuridine → ADP + dUMP + H+ | cytosol | - | - | -
R1319: pyrimidine_metabolism-2.7.1.21-THYKI-RXN | ATP + thymidine → ADP + H+ + dTMP | cytosol | - | - | -
R1320: pyrimidine_metabolism-2.7.4.14-CMPKI-RXN | ATP + CMP → ADP + CDP | cytosol | - | - | -
R1322: pyrimidine_metabolism-2.7.4.14-RXN-7913 | ATP + dCMP ⇌ ADP + dCDP | cytosol | - | - | -
R1325: pyrimidine_metabolism-2.7.4.6-DCDPKIN-RXN | ATP + dCDP → ADP + dCTP | cytosol | - | - | -
R1334: pyrimidine_metabolism-3.5.4.13-DCTP-DEAM-RXN | dCTP + H2O → ammonia + dUTP | cytosol | - | - | -
R1336: pyrimidine_metabolism-3.6.1.23-DUTP-PYROP-RXN | dUTP + H2O → dUMP + diphosphate + H+ | cytosol | - | - | -
R1327: pyrimidine_metabolism-2.7.4.6-DUDPKIN-RXN | ATP + dUDP → ADP + dUTP | cytosol | - | - | -
R1328: pyrimidine_metabolism-2.7.4.6-UDPKIN-RXN | ATP + UDP → ADP + UTP | cytosol | - | - | -
R122: -multiple_pathways-2.7.7.9-GLUC1PURIDYLTRANS-RXN | alpha-D-glucose_1-phosphate + H+ + UTP ⇌ diphosphate + UDP-alpha-D-glucose | cytosol | - | - | -
R88: -multiple_pathways-1.1.1.22-UGD-RXN | 2 NAD+ + UDP-alpha-D-glucose + H2O → 2 NADH + 3 H+ + UDP-D-glucuronate | cytosol | - | - | -
R134: -multiple_pathways-5.1.3.2-UDPGLUCEPIM-RXN | UDP-alpha-D-glucose ⇌ UDP-D-galactose | cytosol | - | - | -
R1340: pyrimidine ribonucleotides interconversion-3.6.1.15-RXN-12196 | UTP + H2O → phosphate + H+ + UDP | cytosol | - | - | -
R1331: pyrimidine_metabolism-3.5.2.2-RXN-11211 | 5,6-dihydrothymine + H2O ⇌ 3-ureido-isobutyrate + H+ | cytosol | - | - | -
R1330: pyrimidine_metabolism-3.5.1.6-RXN-11210 | 3-ureido-isobutyrate + H+ + H2O → ammonia + CO2 + (R)-3-amino-2-methylpropanoate | cytosol | - | - | -
R1335: pyrimidine_metabolism-3.5.4.5-CYTIDEAM2-RXN | cytidine + H2O ⇌ ammonia + uridine | cytosol | - | - | -
R1337: pyrimidine_metabolism-4.1.1.23-OROTPDECARB-RXN | orotidine-5'-phosphate + H+ → CO2 + uridine-5'-phosphate | cytosol | - | - | -
R1342: resorcinol_degradation-1.14.13.--R307-RXN | resorcinol + NADH + oxygen + H+ → 1,2,4-benzenetriol + NAD+ + H2O | cytosol | - | - | -
R1345: salicylate_biosynthesis-3.1.2.--RXN-2009 | salicyloyl-CoA + H2O → coenzyme_A + salicylate + H+ | cytosol | - | - | -
R250: -no_pathway-1.14.13.1-SALICYLATE-1-MONOOXYGENASE-RXN | salicylate + NADH + oxygen + 2 H+ → CO2 + catechol + NAD+ + H2O | cytosol | - | - | -
R1346: salvage pathways of purine and pyrimidine nucleotides-2.7.1.--CYTIKIN-RXN | ATP + cytidine → ADP + CMP + H+ | cytosol | - | - | -
R1347: selenocysteine_biosynthesis-2.7.9.3-2.7.9.3-RXN | ATP + selenide + H2O → AMP + phosphate + selenophosphate | cytosol | - | - | -
R1354: serine_metabolism-3.1.3.3-RXN0-5114 | 3-phospho-L-serine + H2O → phosphate + L-serine | cytosol | - | - | -
R131: -multiple_pathways-4.3.1.17-4.3.1.17-RXN | L-serine → ammonia + H+ + pyruvate | cytosol | - | - | -
R651: -no_pathway-4.2.1.20-TRYPSYN-RXN | (1S,2R)-1-C-(indol-3-yl)glycerol_3-phosphate + L-serine → D-glyceraldehyde-3-phosphate + L-tryptophan + H2O | cytosol | - | - | -
R1377: tRNA charging pathway-6.1.1.2-TRYPTOPHAN--TRNA-LIGASE-RXN | ATP + H+ + L-tryptophan + |TRP-tRNAs| → AMP + diphosphate + |Charged-TRP-tRNAs| | cytosol | - | - | -
R1348: selenocysteine_biosynthesis-6.1.1.11-RXN0-2161 | ATP + H+ + L-serine + |SEC-tRNAs| → AMP + diphosphate + |L-seryl-SEC-tRNAs| | cytosol | - | - | -
R1371: tRNA charging pathway-6.1.1.11-SERINE--TRNA-LIGASE-RXN | ATP + H+ + L-serine + |SER-tRNAs| → AMP + diphosphate + |Charged-SER-tRNAs| | cytosol | - | - | -
R1359: sucrose degradation II-3.2.1.--3-KETOGLUCOSIDASE-RXN | 3'-ketosucrose + H2O → 3-dehydro-alpha-D-glucose + beta-D-fructofuranose | cytosol | - | - | -
R1360: sucrose degradation IV-2.4.1.7-SUCROSE-PHOSPHORYLASE-RXN | phosphate + sucrose → beta-D-fructofuranose + alpha-D-glucose_1-phosphate | cytosol | - | - | -
R1011: degradation of hexoses-RXN-10639-spontaneous | alpha-D-glucose_1-phosphate → beta-D-glucose_1-phosphate | cytosol | - | - | -
R1084: glycogen_metabolism-5.4.2.2-PHOSPHOGLUCMUT-RXN | alpha-D-glucose_1-phosphate ⇌ alpha-D-glucose_6-phosphate | cytosol | - | - | -
R1369: tRNA charging pathway-6.1.1.1-TYROSINE--TRNA-LIGASE-RXN | ATP + H+ + L-tyrosine + |TYR-tRNAs| → AMP + diphosphate + |Charged-TYR-tRNAs| | cytosol | - | - | -
R1381: tRNA charging pathway-6.1.1.4-LEUCINE--TRNA-LIGASE-RXN | ATP + L-leucine + H+ + |LEU-tRNAs| → AMP + diphosphate + |Charged-LEU-tRNAs| | cytosol | - | - | -
R1382: tRNA charging pathway-6.1.1.5-ISOLEUCINE--TRNA-LIGASE-RXN | ATP + L-isoleucine + H+ + |ILE-tRNAs| → AMP + diphosphate + |Charged-ILE-tRNAs| | cytosol | - | - | -
R1385: tRNA charging pathway-6.1.1.9-VALINE--TRNA-LIGASE-RXN | ATP + H+ + L-valine + |VAL-tRNAs| → AMP + diphosphate + |Charged-VAL-tRNAs| | cytosol | - | - | -
R1391: tetrahydrofolate_metabolism-3.5.4.16-GTP-CYCLOHYDRO-I-RXN | GTP + H2O → 7,8-dihydroneopterin_triphosphate + formate + H+ | cytosol | - | - | -
R625: -no_pathway-4.1.2.--RXN0-5507 | 7,8-dihydroneopterin_triphosphate + H2O → acetaldehyde + 6-carboxy-5,6,7,8-tetrahydropterin + PPPi + 2 H+ | cytosol | - | - | -
R685: -no_pathway-5.-.-.--H2NTPEPIM-RXN | 7,8-dihydroneopterin_triphosphate ⇌ 7,8-dihydromonapterin_triphosphate | cytosol | - | - | -
R1393: tetrahydrofolate_metabolism-3.6.1.--H2NEOPTERINP3PYROPHOSPHOHYDRO-RXN | 7,8-dihydroneopterin_triphosphate + H2O → 7,8-dihydroneopterin_3'-phosphate + diphosphate + H+ | cytosol | - | - | -
R1392: tetrahydrofolate_metabolism-3.6.1.--DIHYDRONEOPTERIN-MONO-P-DEPHOS-RXN | 7,8-dihydroneopterin_3'-phosphate + H2O → 7,8-dihydro-D-neopterin + phosphate | cytosol | - | - | -
R1394: tetrahydrofolate_metabolism-4.1.2.25-H2NEOPTERINALDOL-RXN | 7,8-dihydro-D-neopterin → 6-hydroxymethyl-7,8-dihydropterin + glycolaldehyde | cytosol | - | - | -
R1399: threonine metabolism-1.1.1.3-HOMOSERDEHYDROG-RXN NAD | L-homoserine + NAD+ ⇌ L-aspartate-semialdehyde + H+ + NADH | cytosol | - | - | -
R1400: threonine metabolism-1.1.1.3-HOMOSERDEHYDROG-RXN NADP | L-homoserine + NADP+ ⇌ L-aspartate-semialdehyde + H+ + NADPH | cytosol | - | - | -
R1404: threonine_metabolism-2.7.1.39-HOMOSERKIN-RXN | ATP + L-homoserine → ADP + O-phospho-L-homoserine + H+ | cytosol | - | - | -
R1408: threonine_metabolism-4.2.3.1-THRESYN-RXN | O-phospho-L-homoserine + H2O → phosphate + L-threonine | cytosol | - | - | -
R896: aminopropanol phosphate biosynthesis-pduX-RXN-8626 | ATP + L-threonine → ADP + L-threonine_O-3-phosphate | cytosol | - | - | -
R895: aminopropanol phosphate biosynthesis-4.1.1.81-4.1.1.81-RXN | L-threonine_O-3-phosphate → CO2 + (R)-1-amino-2-propanol_O-2-phosphate | cytosol | - | - | -
R1380: tRNA charging pathway-6.1.1.3-THREONINE--TRNA-LIGASE-RXN | ATP + H+ + L-threonine + |THR-tRNAs| → AMP + diphosphate + |Charged-THR-tRNAs| | cytosol | - | - | -
R1407: threonine_metabolism-4.1.2.5-THREONINE-ALDOLASE-RXN | L-threonine → acetaldehyde + glycine | cytosol | - | - | -
R1409: threonine_metabolism-4.3.1.19-THREDEHYD-RXN | L-threonine → 2-oxobutanoate + ammonia + H+ | cytosol | - | - | -
R1411: toluene degradation to 2-oxopent-4-enoate (via 4-methylcatechol)-1.14.13.--TOLUENE-3-MONOOXYGENASE-RXN | NADH + oxygen + H+ + toluene → 4-methylphenol + NAD+ + H2O | cytosol | - | - | -
R1413: toluene degradation to 2-oxopent-4-enoate I (via o-cresol)-1.14.13.--TOLUENE-2-MONOOXYGENASE-RXN | NADH + oxygen + H+ + toluene → 2-methylphenol + NAD+ + H2O | cytosol | - | - | -
R1412: toluene degradation to 2-oxopent-4-enoate I (via o-cresol)-1.14.13.--O-CRESOL-METHYLCATECHOL-RXN | 2-methylphenol + NADH + oxygen + H+ → 3-methylcatechol + NAD+ + H2O | cytosol | - | - | -
R1414: toluene degradation to benzoate-1.14.13.--TOLUENE-SIDE-CHAIN-MONOOXYGENASE-RXN | NADH + oxygen + H+ + toluene → benzyl_alcohol + NAD+ + H2O | cytosol | - | - | -
R1416: tryptophan degradation V (side chain pathway)-1.1.1.1-RXN-5444 | indole-3-ketol + NAD+ ⇌ indole-3-glyoxal + NADH + H+ | cytosol | - | - | -
R1417: tryptophan_metabolism-1.1.1.1-RXN-5424 | indole-3-glycol + NAD+ ⇌ indole-3-glycol_aldehyde + NADH + H+ | cytosol | - | - | -
R1419: tryptophan_metabolism-3.7.1.3-3-HYDROXY-KYNURENINASE-RXN | 3-hydroxy-L-kynurenine + H2O → 3-hydroxyanthranilate + L-alanine + H+ | cytosol | - | - | -
R1420: tryptophan_metabolism-3.7.1.3-KYNURENINASE-RXN | kynurenine + H2O → anthranilate + L-alanine + H+ | cytosol | - | - | -
R1423: tryptophan_metabolism-5.3.1.24-PRAISOM-RXN | N-(5'-phosphoribosyl)-anthranilate → 1-(o-carboxyphenylamino)-1'-deoxyribulose-5'-phosphate | cytosol | - | - | -
R1421: tryptophan_metabolism-4.1.1.48-IGPSYN-RXN | 1-(o-carboxyphenylamino)-1'-deoxyribulose-5'-phosphate + H+ → CO2 + (1S,2R)-1-C-(indol-3-yl)glycerol_3-phosphate + H2O | cytosol | - | - | -
R1424: tyrosine_metabolism-1.13.11.5-HOMOGENTISATE-12-DIOXYGENASE-RXN | homogentisate + oxygen → 4-maleyl-acetoacetate + H+ | cytosol | - | - | -
R1427: tyrosine_metabolism-3.7.1.2-FUMARYLACETOACETASE-RXN | 4-fumaryl-acetoacetate + H2O → acetoacetate + fumarate + H+ | cytosol | - | - | -
R1433: uracil_diffusion | uracil_ex → uracil | cytosol | - | - | -
R1438: urea_diffusion | urea_ex → urea | cytosol | - | - | -
R1441: valine_biosynthesis-4.2.1.9-DIHYDROXYISOVALDEHYDRAT-RXN | (R)-2,3-dihydroxy-3-methylbutanoate → 2-oxoisovalerate + H2O | cytosol | - | - | -
R1442: valine degradation I-1.1.1.31-3-HYDROXYISOBUTYRATE-DEHYDROGENASE-RXN | (S)-3-hydroxy-isobutyrate + NAD+ → (S)-methylmalonate-semialdehyde + NADH + H+ | cytosol | - | - | -
R1444: valine degradation I-4.2.1.17-METHYLACYLYLCOA-HYDROXY-RXN | (S)-3-hydroxy-isobutyryl-CoA ⇌ methylacrylyl-CoA + H2O | cytosol | - | - | -
R1445: valine_metabolism-1.1.1.1-RXN-7657 | isobutanol + NAD+ → isobutanal + NADH + H+ | cytosol | - | - | -
R1446: valine_metabolism-1.3.8.--MEPROPCOA-FAD-RXN | FAD + isobutyryl-CoA → FADH2 + methylacrylyl-CoA | cytosol | - | - | -
R1462: vitamin B12 metabolism-2.5.1.17-R344-RXN | ATP + cob(I)yrinate_a,c-diamide → adenosyl-cobyrinate_a,c-diamide + PPPi | cytosol | - | - | -
R1476: vitamin B1 metabolism-2.7.6.2-THIAMIN-PYROPHOSPHOKINASE-RXN | ATP + thiamin → AMP + H+ + thiamin_diphosphate | cytosol | - | - | -
R1479: vitamin B6 metabolism-1.4.3.5-PMPOXI-RXN | oxygen + pyridoxamine_5'-phosphate + H2O → ammonia + hydrogen_peroxide + H+ + pyridoxal_5'-phosphate | cytosol | - | - | -
R1483: vitamin B6 metabolism-2.7.1.--PNKIN-RXN | ATP + pyridoxine → ADP + H+ + pyridoxine-5'-phosphate | cytosol | - | - | -
R1486: xanthine_diffusion | xanthine_ex → xanthine | cytosol | - | - | -
R148: -no_pathway-1.1.1.100-RXN-11476 | NADPH + H+ + |3-Ketoglutaryl-ACP-methyl-ester| → NADP+ + |3-Hydroxyglutaryl-ACP-methyl-ester| | cytosol | - | - | -
R656: -no_pathway-4.2.1.59-RXN-11477 | |3-Hydroxyglutaryl-ACP-methyl-ester| → H2O + |Enoylglutaryl-ACP-methyl-esters| | cytosol | - | - | -
R149: -no_pathway-1.1.1.100-RXN-11480 | NADPH + H+ + |3-Ketopimeloyl-ACP-methyl-esters| → NADP+ + |3-hydroxypimeloyl-ACP-methyl-esters| | cytosol | - | - | -
R657: -no_pathway-4.2.1.59-RXN-11481 | |3-hydroxypimeloyl-ACP-methyl-esters| → H2O + |Enoylpimeloyl-ACP-methyl-esters| | cytosol | - | - | -
R160: -no_pathway-1.1.1.100-RXN1G-1053 | NADPH + |cis-delta19-3-oxo-C38-ACPs| → NADP+ + |cis-delta19-3-hydroxyC38-ACPs| | cytosol | - | - | -
R163: -no_pathway-1.1.1.100-RXN1G-163 | NADPH + |cis-delta11-3-oxo-melissoyl-ACPs| → NADP+ + |cis-delta11-3-hydroxymelissoyl-ACPs| | cytosol | - | - | -
R165: -no_pathway-1.1.1.100-RXN1G-184 | NADPH + |cis-cis-D17-35-3-oxo-C54-2-ACPs| → NADP+ + |cis-cis-D17-35-3-hydroxyC54-2-ACPs| | cytosol | - | - | -
R167: -no_pathway-1.1.1.100-RXN1G-240 | NADPH + |cis-delta9-3-oxo-montanoyl-ACPs| → NADP+ + |cis-delta9-3-hydroxymontanoyl-ACPs| | cytosol | - | - | -
R169: -no_pathway-1.1.1.100-RXN1G-260 | NADPH + |cis-delta13-3-oxo-lacceroyl-ACPs| → NADP+ + |cis-delta13-3-hydroxylacceroyl-ACPs| | cytosol | - | - | -
R170: -no_pathway-1.1.1.100-RXN1G-262 | NADPH + |cis-cis-D7-19-3-oxo-C38-2-ACPs| → NADP+ + |cis-cis-D7-19-3-hydroxyC38-2-ACPs| | cytosol | - | - | -
R171: -no_pathway-1.1.1.100-RXN1G-287 | NADPH + |cis-delta21-3-oxo-C40-ACPs| → NADP+ + |cis-delta21-3-hydroxyC40-ACPs| | cytosol | - | - | -
R172: -no_pathway-1.1.1.100-RXN1G-358 | NADPH + |cis-delta15-3-oxo-gheddoyl-ACPs| → NADP+ + |cis-delta15-3-hydroxygheddoyl-ACPs| | cytosol | - | - | -
R173: -no_pathway-1.1.1.100-RXN1G-364 | NADPH + |cis-delta7-3-oxo-cerotoyl-ACPs| → NADP+ + |cis-delta7-3-hydroxycerotoyl-ACPs| | cytosol | - | - | -
R183: -no_pathway-1.1.1.100-RXN1G-72 | NADPH + |cis-delta5-3-oxo-lignoceroyl-ACPs| → NADP+ + |cis-delta5-3-hydroxylignoceroyl-ACPs| | cytosol | - | - | -
R184: -no_pathway-1.1.1.100-RXN1G-853 | NADPH + |cis-cis-D11-29-3-oxo-C48-2-ACPs| → NADP+ + |cis-cis-D11-29-3-hydroxyC48-2-ACPs| | cytosol | - | - | -
R185: -no_pathway-1.1.1.100-RXN1G-881 | NADPH + |cis-delta17-3-oxo-C36-ACPs| → NADP+ + |cis-delta17-3-hydroxyC36-ACPs| | cytosol | - | - | -
R186: -no_pathway-1.1.1.100-RXN1G-951 | NADPH + |cis-cis-D19-31-3-oxo-C50-2-ACPs| → NADP+ + |cis-cis-D19-31-3-hydroxyC50-2-ACPs| | cytosol | - | - | -
R417: -no_pathway-2.3.1.179-RXN1G-818 | MALONYL-ACP + |cis-cis-D9-27-C46-2-ACPs| → CO2 + |cis-cis-D11-29-3-oxo-C48-2-ACPs| + |Holo-ACP-Synthases| | cytosol | - | - | -
R418: -no_pathway-2.3.1.179-RXN1G-883 | MALONYL-ACP + |cis-cis-D17-29-C48-2-ACPs| → CO2 + |cis-cis-D19-31-3-oxo-C50-2-ACPs| + |Holo-ACP-Synthases| | cytosol | - | - | -
R419: -no_pathway-2.3.1.179-RXN1G-89 | MALONYL-ACP + |cis-cis-D5-17-C36-2-ACPs| → CO2 + |cis-cis-D7-19-3-oxo-C38-2-ACPs| + |Holo-ACP-Synthases| | cytosol | - | - | -
R420: -no_pathway-2.3.1.179-RXN1G-94 | MALONYL-ACP + |cis-cis-D15-33-C52-2-ACPs| → CO2 + |cis-cis-D17-35-3-oxo-C54-2-ACPs| + |Holo-ACP-Synthases| | cytosol | - | - | -
R421: -no_pathway-2.3.1.180-RXN-11474 | malonyl-CoA methyl ester + MALONYL-ACP → CO2 + coenzyme_A + |3-Ketoglutaryl-ACP-methyl-ester| | cytosol | - | - | -
R428: -no_pathway-2.3.1.41-RXN-10654 | MALONYL-ACP + |Cis-Delta5-dodecenoyl-ACPs| → ACP + CO2 + |3-oxo-cis-D7-tetradecenoyl-ACPs| | cytosol | - | - | -
R727: -no_pathway-RXN-10655-1.1.1.100 | |3-oxo-cis-D7-tetradecenoyl-ACPs| + NADPH + H+ → |3-hydroxy-cis-D7-tetradecenoyl-ACPs| + NADP+ | cytosol | - | - | -
R429: -no_pathway-2.3.1.41-RXN-10658 | MALONYL-ACP + |Cis-Delta7-tetradecenoyl-ACPs| → ACP + CO2 + |3-oxo-cis-D9-hexadecenoyl-ACPs| | cytosol | - | - | -
R728: -no_pathway-RXN-10659-1.1.1.100 | |3-oxo-cis-D9-hexadecenoyl-ACPs| + NADPH + H+ → |3-hydroxy-cis-D9-hexadecenoyl-ACPs| + NADP+ | cytosol | - | - | -
R430: -no_pathway-2.3.1.41-RXN-11479 | MALONYL-ACP + |Glutaryl-ACP-methyl-esters| → ACP + CO2 + |3-Ketopimeloyl-ACP-methyl-esters| | cytosol | - | - | -
R432: -no_pathway-2.3.1.41-RXN-9523 | MALONYL-ACP + |Hexanoyl-ACPs| → ACP + CO2 + |3-Oxo-octanoyl-ACPs| | cytosol | - | - | -
R433: -no_pathway-2.3.1.41-RXN-9527 | MALONYL-ACP + |Octanoyl-ACPs| → ACP + CO2 + |3-oxo-decanoyl-ACPs| | cytosol | - | - | -
R434: -no_pathway-2.3.1.41-RXN-9531 | MALONYL-ACP + |Decanoyl-ACPs| → ACP + CO2 + |3-oxo-dodecanoyl-ACPs| | cytosol | - | - | -
R435: -no_pathway-2.3.1.41-RXN-9535 | MALONYL-ACP + |Dodecanoyl-ACPs| → ACP + CO2 + |3-oxo-myristoyl-ACPs| | cytosol | - | - | -
R436: -no_pathway-2.3.1.41-RXN-9539 | MALONYL-ACP + |Myristoyl-ACPs| → ACP + CO2 + |3-oxo-palmitoyl-ACPs| | cytosol | - | - | -
R438: -no_pathway-2.3.1.41-RXN1G-1003 | MALONYL-ACP + |cis-delta17-C36-ACPs| → CO2 + |cis-delta19-3-oxo-C38-ACPs| + |Holo-ACP-Synthases| | cytosol | - | - | -
R439: -no_pathway-2.3.1.41-RXN1G-132 | MALONYL-ACP + |cis-delta19-C38-ACPs| → CO2 + |cis-delta21-3-oxo-C40-ACPs| + |Holo-ACP-Synthases| | cytosol | - | - | -
R440: -no_pathway-2.3.1.41-RXN1G-138 | MALONYL-ACP + |cis-delta9-montanoyl-ACPs| → CO2 + |cis-delta11-3-oxo-melissoyl-ACPs| + |Holo-ACP-Synthases| | cytosol | - | - | -
R441: -no_pathway-2.3.1.41-RXN1G-218 | MALONYL-ACP + |cis-delta7-cerotoyl-ACPs| → CO2 + |cis-delta9-3-oxo-montanoyl-ACPs| + |Holo-ACP-Synthases| | cytosol | - | - | -
R442: -no_pathway-2.3.1.41-RXN1G-236 | MALONYL-ACP + |cis-delta11-melissoyl-ACPs| → CO2 + |cis-delta13-3-oxo-lacceroyl-ACPs| + |Holo-ACP-Synthases| | cytosol | - | - | -
R443: -no_pathway-2.3.1.41-RXN1G-26 | MALONYL-ACP + |cis-delta3-behenoyl-ACPs| → CO2 + |cis-delta5-3-oxo-lignoceroyl-ACPs| + |Holo-ACP-Synthases| | cytosol | - | - | -
R444: -no_pathway-2.3.1.41-RXN1G-306 | MALONYL-ACP + |cis-delta5-lignoceroyl-ACPs| → CO2 + |cis-delta7-3-oxo-cerotoyl-ACPs| + |Holo-ACP-Synthases| | cytosol | - | - | -
R445: -no_pathway-2.3.1.41-RXN1G-324 | MALONYL-ACP + |cis-delta13-lacceroyl-ACPs| → CO2 + |cis-delta15-3-oxo-gheddoyl-ACPs| + |Holo-ACP-Synthases| | cytosol | - | - | -
R447: -no_pathway-2.3.1.41-RXN1G-840 | MALONYL-ACP + |cis-delta15-gheddoyl-ACPs| → CO2 + |cis-delta17-3-oxo-C36-ACPs| + |Holo-ACP-Synthases| | cytosol | - | - | -
R1038: fatty acid elongation -- saturated-2.3.1.41-3-OXOACYL-ACP-SYNTH-RXN | MALONYL-ACP + |Saturated-Fatty-Acyl-ACPs| → ACP + B-KETOACYL-ACP + CO2 | cytosol | - | - | -
R1456: vitamin B12 metabolism-2.1.1.132-2.1.1.132-RXN | precorrin-6B + 2 S-adenosyl-L-methionine → 2 S-adenosyl-L-homocysteine + CO2 + precorrin-8x + 2 H+ | cytosol | - | - | -
R1468: vitamin B12 metabolism-5.4.1.2-5.4.1.2-RXN | precorrin-8x + H+ ⇌ hydrogenobyrinate | cytosol | - | - | -
R1485: vitamin E biosynthesis-2.1.1.--RXN-2542 | 2-methyl-6-phytyl-1,4-benzoquinol + S-adenosyl-L-methionine → S-adenosyl-L-homocysteine + 2,3-dimethyl-6-phytyl-1,4-benzoquinol + H+ | cytosol | - | - | -